CMP-3-deoxy-D-manno-octulosonate biosynthesis in Helicobacter pylori (strain HPAG1)

Class: Nucleotide-sugar biosynthesis

Sub-pathway: CMP-3-deoxy-D-manno-octulosonate from 3-deoxy-D-manno-octulosonate and CTP
Step 1 of 1: 3-deoxy-manno-octulosonate cytidylyltransferase, gene kdsB (HPAG1_0233), UniProt Q1CUS2, EC 2.7.7.38
  3-deoxy-alpha-D-manno-oct-2-ulosonate + CTP = CMP-3-deoxy-beta-D-manno-octulosonate + diphosphate [RHEA:23448]
  Location: Cytoplasm
  Function: Activates KDO (a required 8-carbon sugar) for incorporation into bacterial lipopolysaccharide in Gram-negative bacteria.
  Evidence for the pathway: by sequence model
